RHEA:28859: Ag(+)(in) + H(+)(in) = Ag(+)(out) + H(+)(out)

Left side:
- Ag(+) [silver(1+)] (inside): CHEBI:49468; formula Ag, charge 1; SMILES [Ag+]
- H(+) [hydron] (inside): CHEBI:15378; formula H, charge 1; SMILES [H+]
Right side:
- Ag(+) [silver(1+)] (outside): CHEBI:49468; formula Ag, charge 1; SMILES [Ag+]
- H(+) [hydron] (outside): CHEBI:15378; formula H, charge 1; SMILES [H+]
Reaction SMILES (left to right): [Ag+].[H+]>>[Ag+].[H+]
Status: approved, transport across a membrane, chemically balanced.
